Casini2022 - genome scale metabolic model (iMTD22IC) of Methanothermobacter thermautotrophicus Delta H (BioModels MODEL2211290001): Vitamin B6
Organism: Methanothermobacter thermautotrophicus str. Delta H
1 reaction and 2 genes.

reaction | equation | compartment | EC | gene rule | PMID
PYDXS: pdxT and pdxS: Pyridoxal 5-phosphate synthase (vitamin B6) | D-Glyceraldehyde 3-phosphate, Glyceraldehyde 3-phosphate + L-Glutamine + D-Ribulose 5-phosphate → L-Glutamate + Intracellular proton, H+_c + 3 water + Phosphate + Pyridoxal 5'-phosphate (PLP) | cytosol | 4.3.3.6 | ISG35_00855 and ISG35_03090 | -